solute carrier family 7 (L-type amino acid transporter), member 9/15
KEGG ortholog K13868
Symbol: SLC7A9_15, BAT1

Pathways
Protein digestion and absorption (map04974)

Diseases
Cystinuria (H00901)

Functional classification
KEGG Orthology (KO) > Brite Hierarchies > Protein families: signaling and cellular processes > Transporters
Transporters > Solute carrier family (SLC) > SLC7: Cationic amino acid transporter/glycoprotein-associated

Genes in model organisms
Homo sapiens (human): SLC7A9
Mus musculus (house mouse): Slc7a9, Slc7a15
Drosophila melanogaster (fruit fly): sbm
Rattus norvegicus (rat): Slc7a9, Slc7a15
Danio rerio (zebrafish): zmp:0000001267, slc7a9

Cross-references
GO: 0015184
TC: 2.A.3.8.11 2.A.3.8.15 2.A.3.8.19

References
Mizoguchi K et al. Human cystinuria-related transporter: localization and functional characterization. Kidney Int 59:1821-33 (2001) doi:10.1046/j.1523-1755.2001.0590051821.x
